Organism: Homo sapiens
Source: UniProt location, location

Members (627):
1. AADAT, AARS2, AASS, ABCB6, ABCE1, ABHD10, ABHD11, ABL1, ACAA2, ACACB, ACAD8, ACAT1, ACBD3, ACO2, ACOD1, ACOT13, ACOT2, ACOT7, ACOT9, ACP6, ACSF2, ACSF3, ACSL5, ACSM1, ACSM2A, ACSM2B, ACSM3, ACSM4, ACSM6, ADCK1, ADCK2, ADCY10, ADHFE1, ADSS2, AFG2A, AGMAT, AGPAT5, AGTPBP1, AGXT2, AIFM3, AKAP1, AKAP10, AKR1B15, AKR7A2, ALDH18A1, ALDH1L2, ALDH5A1, ALDH6A1, ALDH7A1, ALKBH1
2. AMACR, AMBRA1, AMT, ANK2, APEX2, APOO, APOOL, ARG2, ARMC1, ARMCX1, ARMCX2, ARMCX6, ASAH2, ASB9, ATCAY, ATG4B, ATP5F1A, ATP5F1D, ATP5F1E, ATP5IF1, ATP5ME, ATP5MF, ATP5MG, ATP5PB, ATP5PD, ATP5PF, ATP5PO, AUH, BBC3, BCAT2, BCL2L10, BCLAF3, BCO2, BLID, BNIP3, BOK, BOLA1, BOLA3, BPHL, BRINP3, C0HM83, C10orf67, C14orf119, C15orf62, C19orf12, C1orf43, CA5A, CA5B, CAPRIN2, CARS2
3. CASP4, CASP8AP2, CAVIN1, CCN6, CDK1, CDK5RAP1, CDKN2A, CFAP410, CFAP91, CHCHD1, CHCHD2, CHCHD2P9, CHCHD3, CHCHD6, CHPF, CISD3, CKB, CLIC4, CLIC5, CLPX, CLYBL, CMC1, CMC2, CMC4, CMPK2, COA4, COQ7, COQ9, COX19, CPS1, CRAT, CSKMT, CYP1B1, CYP24A1, CYP2D7, CYRIB, D2HGDH, DAOA, DAP3, DCTPP1, DDAH2, DDIT4, DDX1, DDX21, DDX28, DECR1, DELE1, DEPP1, DGUOK, DHFR
4. DHFR2, DHTKD1, DHX30, DHX32, DHX36, DIABLO, DIP2A, DISC1, DMAC2, DMAC2L, DMGDH, DNA2, DNAJA1, DNAJC11, DNLZ, DUT, DYNLL1, ECH1, ECHDC2, ECHDC3, ECI2, ECSIT, EIF2S1, ELAC2, ENDOG, ENOSF1, ERCC6L2, ETFRF1, ETNPPL, FADS1, FAHD1, FAHD2A, FAHD2B, FAM210A, FAM210B, FAM72A, FARS2, FASTKD1, FASTKD3, FATE1, FBXO7, FDX2, FDXR, FEM1A, FH, FHIT, FKBP4, FKBP8, FMC1, FTMT
5. FXN, G0S2, GADD45GIP1, GATB, GATC, GATD3, GCAT, GCK, GCKR, GCSH, GDF5-AS1, GFER, GFM1, GFM2, GIMAP8, GLDC, GLOD4, GLRX2, GLS, GLS2, GLUD1, GLUL, GLYAT, GLYCTK, GPD2, GPS2, GPX1, GPX4, GSR, GSTP1, GTPBP3, HADHA, HADHB, HAP1, HARS2, HAT1, HCLS1, HEBP2, HEMK1, HIBADH, HIBCH, HIF3A, HINT2, HLCS, HMGCS2, HOGA1, HPDL, HRK, HSD17B10, HSDL1
6. HSDL2, HSP90AA1, HSPA9, HTD2, HTN1, HUWE1, IBA57, IDH2, IDH3A, IDH3B, IDH3G, IFIH1, IFIT3, IMMT, IRF3, ISCA1, ISCA2, ISCU, JTB, KANK2, KANSL1, KANSL2, KANSL3, KAT8, KGD4, KHDC3L, KLC3, KLK6, L2HGDH, LACTB, LDHD, LIAS, LIG3, LIPT1, LIPT2, LRPPRC, LYRM2, LYRM4, MAPK10, MAPK12, MAVS, MCAT, MCCD1, MCEE, MCL1, MECR, METAP1D, METTL13, METTL8, METTL9
7. MGARP, MGME1, MLDHR, MMAA, MMAB, MMADHC, MMUT, MPST, MRM2, MRM3, MRPL1, MRPL10, MRPL11, MRPL13, MRPL14, MRPL15, MRPL16, MRPL17, MRPL18, MRPL19, MRPL2, MRPL20, MRPL21, MRPL22, MRPL23, MRPL24, MRPL27, MRPL28, MRPL3, MRPL30, MRPL32, MRPL33, MRPL34, MRPL35, MRPL36, MRPL37, MRPL38, MRPL39, MRPL4, MRPL40, MRPL41, MRPL42, MRPL43, MRPL44, MRPL45, MRPL46, MRPL47, MRPL48, MRPL49, MRPL50
8. MRPL51, MRPL52, MRPL53, MRPL54, MRPL55, MRPL57, MRPL58, MRPL9, MRPS10, MRPS11, MRPS12, MRPS14, MRPS16, MRPS17, MRPS18A, MRPS18B, MRPS18C, MRPS2, MRPS21, MRPS22, MRPS23, MRPS24, MRPS25, MRPS26, MRPS27, MRPS28, MRPS30, MRPS31, MRPS33, MRPS34, MRPS35, MRPS5, MRPS6, MRPS7, MRPS9, MRRF, MSRA, MSRB2, MSRB3, MT-RNR1, MT-RNR2, MTERF1, MTERF2, MTERF3, MTERF4, MTFMT, MTFR1, MTFR2, MTG2, MTHFD1L
9. MTHFD2, MTIF2, MTIF3, MTO1, MTPAP, MTRF1, MTRF1L, MTRFR, MTUS1, MTX2, MTX3, MUTYH, MYCBP, MYOC, NADK2, NARS2, NAXD, NAXE, NDUFA8, NDUFAB1, NDUFAF1, NDUFAF2, NDUFAF4, NDUFAF7, NDUFAF8, NENF, NFS1, NFU1, NIT1, NLRP3, NLRP5, NMNAT3, NOCT, NOD2, NR3C1, NR4A1, NRDC, NSUN2, NSUN4, NT5M, NTHL1, NUBPL, NUDT13, NUDT6, NUDT8, NUDT9, OAS1, OCIAD2, OGDH, OLFM4
10. OPA3, OSGEPL1, OXCT1, OXCT2, OXR1, OXSM, PAAT, PACS2, PAGE4, PAK5, PANK2, PARK7, PCK2, PDE2A, PDF, PDP1, PDP2, PDSS1, PDSS2, PET100, PET117, PFDN2, PFDN4, PGS1, PHYKPL, PI4K2A, PIF1, PITRM1, PLA2G4F, PLA2G6, PLEKHN1, PLIN5, PMAIP1, PNKD, PNPLA4, POLG, POLG2, POLRMT, PPA2, PPP1CC, PPP2R2B, PPP3CC, PPP3R2, PPP6C, PRDX3, PRDX5, PRELID1, PRELID3A, PRICKLE3, PRKACA
11. PRKCD, PRKN, PRORP, PTCD1, PTCD2, PTCD3, PUS1, PUS10, PYCARD, PYCR1, PYCR2, PYURF, Q6ZSR3, QRSL1, RAB32, RAB40AL, RAD51C, RAF1, RALA, RALBP1, RAP1GDS1, RBFA, REXO2, RGS2, RIDA, RMND1, RNASEL, RPS6KB1, RSAD1, RSAD2, RTL10, RXRA, S100A1, SAMD9L, SAMM50, SARM1, SCO1, SCP2, SECISBP2, SELENOO, SERAC1, SGK1, SH3BP5, SHMT2, SIAH3, SLC30A7, SLC35F6, SLC39A9, SLIRP, SMAD5
12. SPATA19, SPATA33, SPMIP6, SQOR, SSBP1, STAP1, STAR, STARD7, STK11, STOML2, STUB1, SUCLA2, SUCLG1, SUCLG2, SUGCT, SULT1C2, SYNE2, TACO1, TANGO2, TARDBP, TAX1BP1, TCAIM, TCHP, TDH, TDRKH, TFAM, TFB1M, TFB2M, TGM2, THEM4, TICAM1, TIGAR, TK2, TMEM8B, TOP1MT, TP53AIP1, TRAF3, TRAK1, TRAK2, TRAP1, TRIAP1, TRIM24, TRIM27, TRIM31, TRIM32, TRIM34, TRIM39, TRIT1, TRMT1, TRMT2B
13. TRMU, TRNT1, TSC22D1, TSFM, TSPOAP1, TUFM, TXN2, TXNRD2, TYMS, UBA1, UNG, UQCC2, URI1, USP15, USP35, VARS2, VWA8, WARS2, WDR26, WDR81, WWOX, XAF1, XPNPEP3, XRCC3, YME1L1, YRDC, ZFYVE1

Category: Mitochondrion